Reaction: S-Adenosyl-L-methionine + Uroporphyrinogen III <-> S-Adenosyl-L-homocysteine + Precorrin 1 (SABIO-RK)

Pseudomonas denitrificans: uroporphyrinogen-III C-methyltransferase (EC 2.1.1.107). Source: Purification and characterization of S-adenosyl-L-methionine: uroporphyrinogen III methyltransferase from Pseudomonas denitrificans (PMID 2546914).
  Uroporphyrinogen III + S-Adenosyl-L-methionine => Precorrin 1 + S-Adenosyl-L-homocysteine; rate law Michaelis-Menten; recombinant; 30 °C; Km(S-Adenosyl-L-methionine) 6.3e-06 M, Vmax 1.778e-07 mol s^-1 g^-1, concentration(S-Adenosyl-L-methionine) 2.16e-05 to 0.00043 M, concentration(Uroporphyrinogen III) 5.3e-07 to 2.1e-06 M, kcat 0.01056 s^-1
  S-Adenosyl-L-methionine + Uroporphyrinogen III => Precorrin 1 + S-Adenosyl-L-homocysteine; rate law Michaelis-Menten; recombinant; 30 °C; concentration(Uroporphyrinogen III) 2.16e-05 to 0.00043 M, concentration(S-Adenosyl-L-methionine) 5.3e-07 to 2.1e-06 M, Vmax 1.778e-07 mol s^-1 g^-1, Km(Uroporphyrinogen III) 1e-06 M, kcat 0.01056 s^-1
  Uroporphyrinogen III + S-Adenosyl-L-methionine => Precorrin 1 + S-Adenosyl-L-homocysteine; rate law Noncompetitive with substrate inhibition; recombinant; 30 °C; Vmax 1.908e-07 mol s^-1 g^-1, Ki(Uroporphyrinogen III) 4.2e-06 ± 1e-07 M, Ki(S-Adenosyl-L-methionine) 1.63e-05 M, concentration(S-Adenosyl-L-methionine) 5e-05 M, concentration(Uroporphyrinogen III) 1.5e-07 to 0.0001 M, Km(S-Adenosyl-L-methionine) 6.3e-06 M, Ki(Uroporphyrinogen III) 5e-05 ± 1e-05 M, Km(Uroporphyrinogen III) 1e-06 M
  S-Adenosyl-L-methionine + Uroporphyrinogen III => S-Adenosyl-L-homocysteine + Precorrin 1; rate law Michaelis-Menten; recombinant; 30 °C; Km(Uroporphyrinogen III) 1.2e-06 M, concentration(S-Adenosyl-L-methionine) 5e-05 M, concentration(Uroporphyrinogen III) 5e-07 to 2e-06 M, Vmax 1.358e-07 mol s^-1 g^-1
  S-Adenosyl-L-methionine + Uroporphyrinogen III => S-Adenosyl-L-homocysteine + Precorrin 1; inhibited by Oxidized precorrin 1
  Uroporphyrinogen III + S-Adenosyl-L-methionine => S-Adenosyl-L-homocysteine + Precorrin 1; inhibited by Sirohydrochlorin
  S-Adenosyl-L-methionine + Uroporphyrinogen III => S-Adenosyl-L-homocysteine + Precorrin 1; inhibited by Sirohydrochlorin; rate law Uncompetitive inhibition; recombinant; 30 °C; concentration(Sirohydrochlorin) 0 to 8e-06 M, Ki(Sirohydrochlorin) 1.1e-06 M, concentration(S-Adenosyl-L-methionine) 5e-06 to 5e-05 M, concentration(Uroporphyrinogen III) 2e-06 M
  S-Adenosyl-L-methionine + Uroporphyrinogen III => Precorrin 1 + S-Adenosyl-L-homocysteine; inhibited by Sirohydrochlorin; rate law Competitive inhibition; recombinant; 30 °C; Ki(Sirohydrochlorin) 1.5e-07 M, concentration(Sirohydrochlorin) 0 to 8e-06 M, concentration(S-Adenosyl-L-methionine) 2.5e-05 M, concentration(Uroporphyrinogen III) 2.5e-07 to 2e-06 M
  Uroporphyrinogen III + S-Adenosyl-L-methionine => S-Adenosyl-L-homocysteine + Precorrin 1; inhibited by Co2+